Biosynthesis of paenimacrolidin in Paenibacillus sp. F6-B70

Organism: Paenibacillus sp. F6-B70 (NCBI taxon 657164)
Biosynthetic class: PKS
Locus: GQ262808.1
Annotation: completeness unknown, quality questionable, entry retired (Retired in the 2.0 release for unknown reasons).

Compounds
- paenimacrolidin

References: PMID 21375709